# stage V sporulation protein K
KEGG ortholog K06413
Symbol: spoVK

Functional classification:
  KEGG Orthology (KO) > Not Included in Pathway or Brite > Unclassified: signaling and cellular processes > Cell growth

Genes in model organisms:
  Bacillus subtilis subsp. subtilis 168: spoVK

Cross-references:
  COG: COG0464

References:
  Fan N et al. Characterization of the Bacillus subtilis sporulation gene spoVK. J Bacteriol 174:1053-4 (1992) PMID:1732196
